Organism: Arabidopsis thaliana
Source: AraCyc 15.0

Steps:
1. β-D-fructofuranose 6-phosphate + L-glutamine <=> D-glucosamine 6-phosphate + L-glutamate (EC 2.6.1.16)
   enzyme: glucosamine:fructose-6-phosphate aminotransferase, encoded by GFAT (AT3G24090.1); evidence: computational, experimental, PMID 12000639
2. D-glucosamine 6-phosphate + acetyl-CoA => N-acetyl-D-glucosamine 6-phosphate + H+ + coenzyme A (EC 2.3.1.4)
   enzyme: glucosamine-phosphate N-acetyltransferase, encoded by AT1G26220.1; evidence: computational
   enzyme: glucosamine 6-phosphate N-acetyltransferase, encoded by GNA1 (AT5G15770.1); evidence: computational, experimental, PMID 22329777, 15849305. Note: The Kcat/ Km for for this enzyme for D-glucosamine-6-phosphate and acetyl-CoA are 0.523 and 0.55 s^-1 μM^-1 [PMID 22329777].
3. N-acetyl-D-glucosamine 6-phosphate => N-acetyl-α-D-glucosamine 1-phosphate (EC 5.4.2.3)
   enzyme: phosphoacetylglucosamine mutase, encoded by AT5G18070.1; evidence: computational
4. H+ + N-acetyl-α-D-glucosamine 1-phosphate + UTP => UDP-N-acetyl-α-D-glucosamine + diphosphate (EC 2.7.7.23)
   enzyme: N-acetylglucosamine-1-phosphate uridylyltransferase, encoded by AT2G35020.1; Km UDP-N-acetyl-α-D-glucosamine 65 µM, UTP 203 µM, N-acetyl-α-D-glucosamine 1-phosphate 180 µM; evidence: computational, experimental, PMID 20557289. Note: For the forward reaction, this enzyme had Vmax values of 0.36 μM s^-1, and kcat/Km (μM^-1 s^-1) values were 0.16 (N-acetyl-α-D-glucosamine 1-phosphate) and 0.14 (UTP) [PMID 20557289].  For the reverse reaction, this enzyme had Vmax values of 0.19 μM s^-1, and the kcat/Km value was 0.46 μM^-1 s^-1 (UDP-N-acetyl-α-D-glucosamine) [PMID 20557289].
   enzyme: N-acetylglucosamine-1-phosphate uridylyltransferase, encoded by AT1G31070.2; Km UDP-N-acetyl-α-D-glucosamine 219 µM, UTP 295 µM, N-acetyl-α-D-glucosamine 1-phosphate 337 µM; evidence: computational, experimental, PMID 20557289. Note: For the forward reaction, this enzyme had Vmax values of 0.69 μM s^-1, and kcat/Km (μM^-1 s^-1) values were 0.11 (N-acetyl-α-D-glucosamine 1-phosphate) and 0.12 (UTP) [PMID 20557289].  For the reverse reaction, this enzyme had Vmax values of 0.93 μM s^-1, and the kcat/Km value was 0.22 μM^-1 s^-1 (UDP-N-acetyl-α-D-glucosamine) [PMID 20557289].

Genes (7): GFAT, AT1G26220, GNA1, DRT101, GlcNAc1pUT2, GlcNAc1pUT1, USP

Pathway name: UDP-N-acetyl-D-glucosamine biosynthesis II

Identifier: UDPNACETYLGALSYN-PWY
Synonyms: UDP-N-acetylgalactosamine biosynthesis
Pathway class: UDP-N-acetyl-D-glucosamine Biosynthesis
Linked pathways: UDP-N-acetyl-α-D-glucosamine -> a 1-phosphatidyl-1D-myo-inositol + UDP-N-acetyl-α-D-glucosamine <=> a 6-(N-acetyl-α-D-glucosaminyl)-1-phosphatidyl-1D-myo-inositol + UDP + H+ -> protein N-glycosylation (eukaryotic, high mannose)
Evidence: experimental

Summary:
General Information:

UDP-N-acetyl-α-D-glucosamine (UDP-GlcNAc) plays an important role in protein and lipid glycosylation in eukaryotes. The glycans on cell surface glycoproteins are instrumental for cell-cell or cell-matrix interactions, although their exact function is poorly understood [PMID 8278542].

Asn (N)-linked glycans (N-glycans) are components of most membrane-associated and secreted proteins in eukaryotic cells. N-glycans are assembled by the initial step of the transfer of a synthesized dolichol-linked oligosaccharide precursor en bloc to a nascent polypeptide chain in the endoplasmic reticulum (see protein N-glycosylation (eukaryotic, high mannose)) [PMID 17138701]. UDP-GlcNAc also involves the generation of glycosylphosphatidylinositol linkers for anchoring a variety of cell surface molecules to the plasma membrane. Glycosylphosphatidylinositol assembly initiates with the transfer of GlcNAc from UDP-GlcNAc to a 1-phosphatidyl-1D-myo-inositol (see reaction a 1-phosphatidyl-1D-myo-inositol + UDP-N-acetyl-α-D-glucosamine <=> a 6-(N-acetyl-α-D-glucosaminyl)-1-phosphatidyl-1D-myo-inositol + UDP + H+) [PMID 15772281], which is catalyzed by O-linked N-acetylglucosamine transferases (OGTs). OGT activity is required during gametogenesis and embryogenesis [PMID 12136030].

Generation of UDP-GlcNAc is possible by both de novo synthesis (this pathway) and salvage pathways, and the respective enzymes have been identified. In Arabidopsis, enzymes have been predicted to catalyze all the steps of this pathway, but their catalytic activities remain to be ascertained.
